Defective pyroptosis

Organism: Homo sapiens
Source: Reactome R-HSA-9710421

Pyroptosis is a form of lytic inflammatory programmed cell death that is mediated by the pore‑forming gasdermins (GSDMs) (Shi J et al. 2017) to stimulate immune responses through the release of pro‑inflammatory interleukin (IL)‑1β, IL‑18 (mainly in GSDMD-mediated pyroptosis) as well as danger signals such as adenosine triphosphate (ATP) or high mobility group protein B1 (HMGB1) (reviewed in Shi J et al. 2017; Man SM et al. 2017; Tang D et al. 2019; Lieberman J et al. 2019). Pyroptosis protects the host from microbial infection but can also lead to pathological inflammation if overactivated or dysregulated (reviewed in Orning P et al. 2019; Tang L et al. 2020). During infections, the excessive production of cytokines can lead to a cytokine storm, which is associated with acute respiratory distress syndrome (ARDS) and systemic inflammatory response syndrome (SIRS) (reviewed in Tisoncik JR et al. 2012; Karki R et al. 2020; Ragab D et al. 2020). Pyroptosis has a close but complicated relationship to tumorigenesis, affected by tissue type and genetic background. Pyroptosis can trigger potent antitumor immune responses or serve as an effector mechanism in antitumor immunity (Wang Q et al. 2020; Zhou Z et al. 2020; Zhang Z et al. 2020), while in other cases, as a type of proinflammatory death, pyroptosis can contribute to the formation of a microenvironment suitable for tumor cell growth (reviewed in Xia X et al. 2019; Jiang M et al. 2020; Zhang Z et al. 2021).
This Reactome module describes the defective GSDME function caused by cancer‑related GSDME mutations (Zhang Z et al. 2020). It also shows epigenetic inactivation of GSDME due to hypermethylation of the GSDME promoter region (Akino K et al. 2007; Kim MS et al. 2008a,b; Croes L et al. 2017, 2018; Ibrahim J et al. 2019). Aberrant promoter methylation is considered to be a hallmark of cancer (Ehrlich M et al. 2002; Dong Y et al. 2014; Lam K et al. 2016; Croes L et al. 2018). Treatment with the DNA methyltransferase inhibitor decitabine (5‑aza‑2'‑deoxycytidine or DAC) may elevate GSDME expression in certain cancer cells (Akino K et al. 2007; Fujikane T et al. 2009; Wang Y et al. 2017).
Evidence (PubMed): 33033617, 29682089, 19859801, 28459430, 31548300, 30948788, 33278357, 18223688, 27385266, 32612617, 24748968, 32188940, 28404884, 33133646, 31501419, 27932073, 31492708, 33397791, 28462526, 22390970, 32188939, 30993897, 12154403, 18346456, 17083569, 32299851

Part of: Diseases of programmed cell death

Steps (the source gives no order):

Reaction 1: The GSDME gene promoter is hypermethylated
Equation: 3 SAM + GSDME gene -> 3 SAH + hyper 5-mC GSDME gene promoter
Location: nucleoplasm
Catalysed by: DNMT1,3A,3B:PRC2:Chromatin, methyltransferase activity (EC 2.1.1)
Inhibitors (-): decitabine (active unit: decitabine)
5-Methylation of cytosine residues in DNA is a heritable epigenetic mark that regulates gene expression. DNA methyltransferases (DNA MTase, (DNMTs)) catalyze the transfer of the CH3 group from S‑adenosylmethionine (AdoMet) to DNA (Melanie E & Lacey M 2014; Laisne M et al. 2018). DNMTs associate with EZH2 of the Polycomb Repressive Complex 2 (PRC2) (Vire et al. 2006). Aberrant promoter methylation is considered to be a hallmark of cancer (Ehrlich M et al. 2002; Dong Y et al. 2014; Lam K et al. 2016; Croes L et al. 2018). Epigenetic inactivation of GSDME due to hypermethylation of the GSDME promoter region has been linked to tumorigenesis (Akino K et al. 2007; Kim MS et al. 2008a,b; Croes L et al. 2017, 2018; Ibrahim J et al. 2019). Treatment with the DNA methyltransferase inhibitors such as FDA‑approved decitabine (5‑aza‑2'‑deoxycytidine or DAC) may elevate GSDME expression in certain cancer cells (Akino K et al. 2007; Fujikane T et al. 2009; Wang Y et al. 2017).
Where:
  SAM = S-adenosyl-L-methionine zwitterion
  SAH = S-adenosyl-L-homocysteine zwitterion
  hyper 5-mC GSDME gene promoter: with 5-methylcytosine at 24756736, 5-methylcytosine at 24756875
  DNMT1,3A,3B:PRC2:Chromatin = complex of DNMT1,3A,3B, PRC2 Core:Chromatin
  DNMT1,3A,3B = any of DNMT3A, DNMT3B, DNMT1
  PRC2 Core:Chromatin = complex of PRC2 (EZH2) Core, Chromatin
  PRC2 (EZH2) Core = complex of EED, EZH2, RBBP4,7, SUZ12
  RBBP4,7 = any of RBBP4, RBBP7
  Chromatin = complex of Nucleosome (Deacetylated), DNA
  Nucleosome (Deacetylated) = complex of 2 HIST1H4 (H4C1), 2 Histone H2B, 2 Histone H2A, 2 Histone H3
  Histone H2B = any of HIST1H2BK, HIST3H2BB, HIST1H2BA (H2BC1), HIST1H2BC (H2BC4), HIST1H2BD (H2BC5), HIST1H2BL, HIST1H2BN, HIST1H2BM, HIST1H2BB (H2BC3), HIST1H2BH (H2BC9), HIST1H2BO, HIST2H2BE, HIST1H2BJ, H2BFS (H2BC12L)
  Histone H2A = any of Histone H2A-Bbd (H2AB1), HIST1H2AB (H2AC4), HIST1H2AJ, HIST1H2AD (H2AC7), HIST1H2AC (H2AC6), HIST2H2AA3, HIST2H2AC, H2AFJ (H2AJ), H2AFV (H2AZ2), H2AFX (H2AX)
  Histone H3 = any of HIST1H3A (H3C1), HIST2H3A (H3C15), H3F3A (H3-3A)
  decitabine = decitabine [Guide to Pharmacology:6805]
Evidence (PubMed): 16357870, 30544749, 24748968, 28404884, 29682089, 19859801, 28459430, 30993897, 24059801, 12154403, 18346456, 18223688, 17083569, 27385266
Follows, from another pathway: PRC2 recruits DNA methyltransferases (in PRC2 methylates histones and DNA)

Reaction 2: Decitabine triphosphate incorporates into DNA
Equation: dGTP + decitabine + RNA primer:origin duplex:DNA polymerase alpha:primase complex + dATP + TTP + dCTP -> RNA primer:decitabine-DNA primer:origin duplex
Location: nucleoplasm
Catalysed by: primosome, DNA-directed DNA polymerase activity (EC 2.7.7.7)
Cellular uptake of decitabine or 5‑aza‑2′‑deoxycytidine is mediated by the equilibrative nucleoside transporters hENT1, hENT2, and hENT3, which also mediate cytosine uptake. Decitabine is a prodrug that has to be converted into a nucleoside triphosphate to become an active drug (reviewed in Raynal NJM & Issa JPJ 2016). The activation of the prodrug relies on three successive phosphorylation steps. The first phosphorylation is catalyzed by the deoxycytidine kinase (DCK) to produce the monophosphorylated form of decitabine or 5‑aza‑deoxycytidine‑5′‑monophosphate (5‑aza‑dCMP). Subsequently, two additional phosphorylation reactions catalyzed by the deoxycytidine‑5′‑monophosphate (dCMP) kinase and the nucleoside diphosphokinase will produce 5‑aza‑deoxycytidine‑5′‑diphosphate (5‑aza‑dCDP) and 5‑aza‑deoxycytidine‑5′‑triphosphate (5‑aza‑dCTP), respectively. Once in its triphosphate form, the active drug can be incorporated into the DNA of dividing cells by DNA polymerase, in the reaction annotated here. DNA polymerase has similar affinities for dCTP and 5‑aza‑dCTP (Raynal NJM & Issa JPJ 2016).
Where:
  RNA primer:origin duplex:DNA polymerase alpha:primase complex = complex of primosome, origin of replication, RNA primer
  primosome = complex of POLA2, POLA1, PRIM1:PRIM2
  PRIM1:PRIM2 = complex of PRIM2, PRIM1
  TTP = dTTP(4-)
  RNA primer:decitabine-DNA primer:origin duplex = complex of RNA primer:origin duplex:DNA polymerase alpha:primase complex, Decitabine-DNA primer
Follows, from another pathway: The primase component of DNA polymerase:primase synthesizes a 6-10 nucleotide RNA primer at the origin (in DNA replication initiation)

Reaction 3: GSDME variant does not bind PIPs
Failed reaction: it does not take place, and no products form. Normal inputs: GSDME variant [cytosol] + PIPs [plasma membrane]
Cancer‑related loss of function (LOF) mutations in the N‑terminal fragment (1‑270) of gasdermin E (GSDME), i.e. the pore forming domain responsible for pyroptosis execution, reduced lactate dehydrogenase (LDH) release upon expression in human embryonic kidney 293T (HEK293T) cells (Zhang Z et al. 2020). The data suggest that GSDME missense variants and truncated mutants (W46*, E210*) with the disrupted N‑terminus cannot mediate pyroptosis, which is consistent with the known role of this region of GSDMD in pyroptosis.
The Reactome event shows the defective binding of GSDME variants to the cell membrane. However, there is no evidence suggesting those mutants bind or fail to bind PIPs. It is likely that many of these GSDME variants disrupt the oligomerization of GSDME. For example, D18V, N24D and P212L, which dramatically reduce GSDME pyroptosis, all disrupt the oligomerization interface according to a modeled GSDME structure (Zhang Z et al. 2020). Further studies are needed to elucidate the mechanisms underlying protein dysfunction of cancer‑associated LOF variants of GSDME.
Where:
  GSDME variant = any of GSDME(1-270) D14Y, GSDME(1-270) D18V, GSDME(1-270) N24D, GSDME(1-270) I217N, GSDME(1-270) W44C, GSDME(1-270) P212L, GSDME(1-270) R48I, GSDME(1-270) I137T, GSDME(1-270) G199E, GSDME E210*, GSDME W46*, GSDME(1-270) T196M, GSDME(1-270) E134A, GSDME(1-270) E177V, GSDME(1-270) G17D
  PIPs = any of PIP3, PIP2, PI4P
  PIP3 = 1-phosphatidyl-1D-myo-inositol 3,4,5-trisphosphate(7-)
  PIP2 = 1-phosphatidyl-1D-myo-inositol 4,5-bisphosphate(5-)
  PI4P = 1-phosphatidyl-1D-myo-inositol 4-phosphate
Evidence (PubMed): 32188940

Participating genes (41): DNMT1, DNMT3A, DNMT3B, EED, EZH2, GSDME, H2AB1, H2AC14, H2AC18, H2AC20, H2AC4, H2AC6, H2AC7, H2AJ, H2AX, H2AZ2, H2BC1, H2BC11, H2BC12, H2BC12L, H2BC13, H2BC14, H2BC15, H2BC17, H2BC21, H2BC26, H2BC3, H2BC4, H2BC5, H2BC9, H3-3A, H3C1, H3C15, H4C1, POLA1, POLA2, PRIM1, PRIM2, RBBP4, RBBP7, SUZ12